O-citryl-ethanolamine (cpd23477) in ModelSEED biochemistry

formula C8H12NO7, charge -1, mass 235.0; SMILES [NH3+]CCOC(=O)CC(O)(CC(=O)[O-])C(=O)[O-]; InChIKey NUXSZBCGZWMACN-UHFFFAOYSA-M

MetaCyc CPD-12577

Formed in:
- H+ + O-citryl-L-serine => CO2 + O-citryl-ethanolamine (rxn21986)
- ATP + Citrate + Aminoethanol <=> PPi + AMP + O-citryl-ethanolamine (rxn21987)
Consumed in:
- ATP + L-2,4-Diaminobutyrate + O-citryl-ethanolamine <=> PPi + AMP + H+ + diaminobutyryl-citryl-ethanolamine (rxn21988)